# References for The Virus Matrix Protein (VMP) Family (TC 9.A.73)

Adu-Gyamfi, E., K.A. Johnson, M.E. Fraser, J.L. Scott, S.P. Soni, K.R. Jones, M.A. Digman, E. Gratton, C.R. Tessier, and R.V. Stahelin. (2015). Host Cell Plasma Membrane Phosphatidylserine Regulates the Assembly and Budding of Ebola Virus. J. Virol. 89: 9440-9453.
Adu-Gyamfi, E., S.P. Soni, C.S. Jee, M.A. Digman, E. Gratton, and R.V. Stahelin. (2014). A loop region in the N-terminal domain of Ebola virus VP40 is important in viral assembly, budding, and egress. Viruses 6: 3837-3854.
Del Vecchio, K., C.T. Frick, J.B. Gc, S.I. Oda, B.S. Gerstman, E.O. Saphire, P.P. Chapagain, and R.V. Stahelin. (2018). A cationic, C-terminal patch and structural rearrangements in Ebola virus matrix VP40 protein control its interactions with phosphatidylserine. J. Biol. Chem. 293: 3335-3349.
Gc, J.B., B.S. Gerstman, R.V. Stahelin, and P.P. Chapagain. (2016). The Ebola virus protein VP40 hexamer enhances the clustering of PI(4,5)P lipids in the plasma membrane. Phys Chem Chem Phys 18: 28409-28417.
Irie, T., J.M. Licata, and R.N. Harty. (2005). Functional characterization of Ebola virus L-domains using VSV recombinants. Virology 336: 291-298.
Johnson, K.A., G.J. Taghon, J.L. Scott, and R.V. Stahelin. (2016). The Ebola Virus matrix protein, VP40, requires phosphatidylinositol 4,5-bisphosphate (PI(4,5)P2) for extensive oligomerization at the plasma membrane and viral egress. Sci Rep 6: 19125.
Johnson, R.F., P. Bell, and R.N. Harty. (2006). Effect of Ebola virus proteins GP, NP and VP35 on VP40 VLP morphology. Virol J 3: 31.
Oda, S., T. Noda, K.J. Wijesinghe, P. Halfmann, Z.A. Bornholdt, D.M. Abelson, T. Armbrust, R.V. Stahelin, Y. Kawaoka, and E.O. Saphire. (2016). Crystal Structure of Marburg Virus VP40 Reveals a Broad, Basic Patch for Matrix Assembly and a Requirement of the N-Terminal Domain for Immunosuppression. J. Virol. 90: 1839-1848.
Radzimanowski, J., G. Effantin, and W. Weissenhorn. (2014). Conformational plasticity of the Ebola virus matrix protein. Protein. Sci. 23: 1519-1527.
Soni, S.P. and R.V. Stahelin. (2014). The Ebola virus matrix protein VP40 selectively induces vesiculation from phosphatidylserine-enriched membranes. J. Biol. Chem. 289: 33590-33597.
Stahelin, R.V. (2014). Membrane binding and bending in Ebola VP40 assembly and egress. Front Microbiol 5: 300.